Pathway figure: Identification of the Key Role of NFKB Signaling Pathway in the Treatment of Osteoarthritis With Bushen Zhuangjin Decoction, a Verification Based on Network Pharmacology Approach
Paper: Identification of the Key Role of NF-κB Signaling Pathway in the Treatment of Osteoarthritis With Bushen Zhuangjin Decoction, a Verification Based on Network Pharmacology Approach. Yunteng Xu, et al. Front Pharmacol. 2021;12:637273. PMC8072665, F4
Candidate Homo sapiens genes, from OCR of the figure and alias matching: MAPK14, VEGFA, RUNX2, KCNH2, MPO, SLC2A4, THBD, CXCL2, FOS, CD14, SPP1, MMP1, COL1A1, MAOB, E2F2, PTGS1, LBP, CCNA2, MMP10, CD163, MMP2, HMOX1, PCOLCE, PLAT, SELE, ODC1, ALOX12, CTRB1, MYC, NOX5, SON, MGAM, GSTM2, CAT, GRIA2, ABCG2, CHUK, NFATC1, MAP2, GOT1, BCL2L1, HIF1A, ADRB2, GSR, CCND1, IRF1, BAX, ABAT, PPARG, FASN, CDK2, CXCL11, CXCL10, PRKCB, TP63, APOD, SLPI, ALB, AHSA1, F3

Caption: Compound–target network for BZD. The round red rectangles represent targets; the diamond, triangle, parallelogram, hexagon, quadrilateral arrow, rectangle, octagon, and ellipse represent the compounds from RPA, CE, P, multidrug, RAB, PCRV, FC, and RD, respectively. (A) GSE46750, (B) GSE51588, (C) GSE29746.
